Avasimibe (USAN/INN)
KEGG drug D03012

## Properties
  Formula: C29H43NO4S
  Exact mass: 501.2913
  Mol weight: 501.72

## Efficacy
  Antihyperlipidemic, Cholesterol acyltransferase (ACAT) inhibitor

## Targets
  SOAT

## Pathways of the targets
  Steroid biosynthesis (hsa00100)
  Cholesterol metabolism (hsa04979)

## Classification
  Target-based classification of drugs > Enzymes > Transferases (EC2) > Acyltransferases > SOAT

## Comment
  Anti-atherosclerotic

## Cross-references
  CAS: 166518-60-1
  PubChem: 17397168
  LigandBox: D03012
